MNXR159607: Methionine antiporter

Reaction: PMF (MNXM01) [side 1] + D-methionine (MNXM1275) [side 2] = PMF (MNXM01) [side 2] + D-methionine (MNXM1275) [side 1]
Mass and charge balanced. Transport between compartments.
Compounds:
- PMF (MNXM01; mnx:PMF), H, charge 1, SMILES [H+]
- D-methionine (MNXM1275; chebi:57932), C5H11NO2S, charge 0, SMILES CSCC[C@@H]([NH3+])C(=O)[O-]

The same reaction in each source database:
- BiGG METte (Methionine antiporter): D-Methionine [cytosol] + H+ [extracellular] = H+ [cytosol] + D-Methionine [extracellular]
